A compound

Properties
- Formula: C12H2Cl6O2
- Exact mass: 387.8186
- Mol weight: 390.85

Pathways
- Dioxin degradation (map00621)

Classification
- Endocrine disrupting compounds > Dioxins and dioxin-like compounds > PCDDs

Name of this compound: 1,2,3,4,7,8-Hexachlorodibenzodioxin
KEGG compound C18100
Also called: 1,2,3,4,7,8-Hexachlorodibenzo-p-dioxin; 1,2,3,4,7,8-HxCDD; PCDD 66

Cross-references
- CAS: 39227-28-6
- PubChem: 96024317
- ChEBI: 81502
- J-GLOBAL: J42.206A
